FBP1 (Homo sapiens): relations recorded in PhosphoSitePlus

FBP1 has its phosphorylation controlled by EIF2AK3 [PMID 36266488, 37970353]; PIM2 [PMID 24719451, 32754266]; ULK1 [PMID 27153534].